3-deoxy-D-manno-octulosonate biosynthesis in Pseudomonas putida (strain ATCC 47054 / DSM 6125 / CFBP 8728 / NCIMB 11950 / KT2440)

Class: Carbohydrate biosynthesis

Sub-pathway: 3-deoxy-D-manno-octulosonate from D-ribulose 5-phosphate
Step 2 of 3: 2-dehydro-3-deoxyphosphooctonate aldolase 1, gene kdsA1 (PP_1611), UniProt Q88MG0, EC 2.5.1.55
  D-arabinose 5-phosphate + phosphoenolpyruvate + H2O = 3-deoxy-alpha-D-manno-2-octulosonate-8-phosphate + phosphate [RHEA:14053]
  Location: Cytoplasm
Step 2 of 3: 2-dehydro-3-deoxyphosphooctonate aldolase 2, gene kdsA2 (PP_1807), UniProt Q88LX0, EC 2.5.1.55
  D-arabinose 5-phosphate + phosphoenolpyruvate + H2O = 3-deoxy-alpha-D-manno-2-octulosonate-8-phosphate + phosphate [RHEA:14053]
  Location: Cytoplasm
